# Cd36, CD36 antigen (Mus musculus)

Lipid-related gene in the LIPID MAPS Proteome Database (LMP006002). Gene ID 12491. UniProt Q08857.

Synonyms: FAT; GPIV; Scarb3
Map Location: 5 A3 5 8.11 cM
Disruption Phenotype: Animals with a double knockout of APOE and CD36, fed a Western diet for 12 weeks, exhibit much lower levels of CXCL1, CXCL2 and CCL5 cytokine mRNA expression in the descending aorta and a corresponding decrease in atherosclerotic lesion formation, compared to APOE single knockout mice. {ECO:0000269 PubMed:20037584}.
Function: Binds to collagen, thrombospondin, anionic phospholipids and oxidized low-density lipoprotein (oxLDL). May function as a cell adhesion molecule. Directly mediates cytoadherence of Plasmodium falciparum parasitized erythrocytes. Binds long chain fatty acids and may function in the transport and/or as a regulator of fatty acid transport (By similarity). Receptor for thombospondins, THBS1 AND THBS2, mediating their antiangiogenic effects (By similarity). As a coreceptor for TLR4-TLR6, promotes inflammation in monocytes/macrophages. Upon ligand binding, such as oxLDL or amyloid-beta 42 binding, rapidly induces the formation of a heterodimer of TLR4 and TLR6, which is internalized and triggers inflammatory signals, leading to the NF-kappa-B-dependent production of CXCL1, CXCL2 and CCL9 cytokines, via MYD88 signaling pathway, and CCL5 cytokine, via TICAM1 signaling pathway, as well as IL1B secretion. {ECO:0000250 UniProtKB:P16671, ECO:0000269 PubMed:20037584}.
Similarity: Belongs to the CD36 family. {ECO:0000305}.
Subcellular Location: Cell membrane; Multi-pass membrane protein. Note=Upon ligand-binding, internalized through dynamin-dependent endocytosis. {ECO:0000250 UniProtKB:P16671}.
Subunit: Interacts with THBS1 and THBS2; the interactions mediate the THBS antiangiogenic activity. Upon interaction with a ligand, such as oxidized low-density lipoprotein (oxLDL) or amyloid-beta 42, rapidly forms a complex with TLR4 and TLR6; the complex is internalized and triggers an inflammatory signal. Through its C- terminus, interacts with PTK2, PXN and LYN, but not with SRC. LYN kinase activity is required for facilitating TLR4-TLR6 heterodimerization and signal initiation. {ECO:0000250 UniProtKB:P16671, ECO:0000269 PubMed:15748999}.
KEGG pathways: AMPK signaling pathway; Fat digestion and absorption; Phagosome
GO function: high-density lipoprotein particle binding (IDA); lipid binding (ISS); lipoteichoic acid receptor activity (IMP); low-density lipoprotein particle binding (IMP); low-density lipoprotein receptor activity (IMP)
GO process: apoptotic cell clearance (IMP); cell adhesion (IEA); cell surface receptor signaling pathway (IDA); cellular response to bacterial lipopeptide (IMP); cellular response to hydroperoxide (IMP); cellular response to lipopolysaccharide (IMP); cellular response to lipoteichoic acid (IDA); cGMP-mediated signaling (IEA); cholesterol transport (IMP); defense response to Gram-positive bacterium (IMP); lipid storage (IMP); lipoprotein transport (IMP); long-chain fatty acid import (IEA); low-density lipoprotein particle clearance (IMP); low-density lipoprotein particle mediated signaling (IDA); negative regulation of gene expression (IMP); negative regulation of growth of symbiont in host (IMP); negative regulation of transcription factor import into nucleus (IMP); negative regulation of transcription from RNA polymerase II promoter (IMP); nitric oxide mediated signal transduction (IEA); pattern recognition receptor signaling pathway (IMP); phagocytosis, recognition (IDA); plasma lipoprotein particle clearance (IMP); plasma membrane long-chain fatty acid transport (IEA); positive regulation of blood coagulation (IMP); positive regulation of blood microparticle formation (IMP); positive regulation of cell-matrix adhesion (IEA); positive regulation of cholesterol storage (IMP); positive regulation of I-kappaB kinase/NF-kappaB signaling (IMP); positive regulation of interleukin-12 production (IMP); positive regulation of interleukin-6 production (IMP); positive regulation of macrophage cytokine production (IMP); positive regulation of macrophage derived foam cell differentiation (IMP); positive regulation of MAPK cascade (IMP); positive regulation of peptidyl-tyrosine phosphorylation (IDA); positive regulation of phagocytosis, engulfment (IDA); positive regulation of reactive oxygen species metabolic process (IMP); positive regulation of tumor necrosis factor production (IMP); receptor-mediated endocytosis (IMP); regulation of removal of superoxide radicals (IMP); regulation of transcription from RNA polymerase II promoter in response to oxidative stress (IC); response to stilbenoid (IEP)
GO component: cell surface (ISS); external side of plasma membrane (IDA); extracellular space (IEA); Golgi apparatus (IDA); integral component of membrane (IEA); membrane raft (IDA); plasma membrane (IDA)
Domains: Adhesion molecule CD36; CD36 antigen